Organism: Homo sapiens

Ligands in cell-cell communication lists:
1. CLDN16 (Claudin-16): listed by CellCall (via LIANA), Cellinker (via LIANA), NicheNet v2
2. CLDN18 (Claudin-18): listed by CellCall (via LIANA)

Receptor: CLDN19
Protein name: Claudin-19